Flrt1 (MGI:MGI:3026647)
Organism: Mus musculus
Type: Gene Ontology causal activity model

Other statements:
- Flrt1 (located in extracellular region) [PMID 21673655]